Perl (MGI:MGI:5568841)
GO-CAM causal activity model. Organism: Mus musculus.

Annotated activities:
- MGI:5568841 acts causally upstream of or within regulation of gene expression [PMID 26034286]